Air Pollutants (part 46 of 49)
Mus musculus, Comparative Toxicogenomics Database, MeSH D000393

- [Air Pollutants results in increased abundance of [Ozone co-treated with Soot]] which results in increased expression of VEPH1 mRNA (PMID 34911549)
- [Air Pollutants results in increased abundance of Ozone] which results in increased expression of VEPH1 mRNA (PMID 27106289, 34911549)
- [Air Pollutants results in increased abundance of Ozone] which results in increased expression of VEZT mRNA (PMID 34911549)
- [Air Pollutants results in increased abundance of Particulate Matter] which results in increased expression of VGF mRNA (PMID 32579111)
- [Air Pollutants results in increased abundance of [Ozone co-treated with Soot]] which results in decreased expression of VGLL4 mRNA (PMID 34911549)
- [Air Pollutants results in increased abundance of [Ozone co-treated with Soot]] which results in increased expression of VILL mRNA (PMID 34911549)
- [Air Pollutants results in increased abundance of Particulate Matter] which results in increased expression of VIM protein (PMID 33780121)
- [Air Pollutants results in increased abundance of [Ozone co-treated with Soot]] which results in decreased expression of VIPR1 mRNA (PMID 34911549)
- [Air Pollutants results in increased abundance of [Ozone co-treated with Soot]] which results in decreased expression of VIPR2 mRNA (PMID 34911549)
- [Air Pollutants results in increased abundance of Particulate Matter] which results in increased expression of VIT mRNA (PMID 29883952)
- [Air Pollutants results in increased abundance of Ozone] which results in increased expression of VKORC1L1 mRNA (PMID 34911549)
- [Air Pollutants results in increased abundance of Soot] which results in increased expression of VKORC1L1 mRNA (PMID 34911549)
- [Air Pollutants results in increased abundance of [Ozone co-treated with Soot]] which results in decreased expression of VLDLR mRNA (PMID 34911549)
- [Air Pollutants results in increased abundance of Ozone] which results in decreased expression of VLDLR mRNA (PMID 27106289)
- [Air Pollutants results in increased abundance of Particulate Matter] which results in decreased expression of VMN1R148 mRNA (PMID 29883952)
- [Air Pollutants results in increased abundance of Ozone] which results in increased expression of VMN1R16 mRNA (PMID 27106289)
- [Air Pollutants results in increased abundance of Ozone] which results in increased expression of VMN1R17 mRNA (PMID 27106289)
- [Air Pollutants results in increased abundance of Ozone] which results in decreased expression of VMN1R171 mRNA (PMID 27106289)
- [Air Pollutants results in increased abundance of Ozone] which results in increased expression of VMN1R188 mRNA (PMID 27106289)
- [Air Pollutants results in increased abundance of Particulate Matter] which results in increased expression of VMN1R211 mRNA (PMID 29883952)
- [Air Pollutants results in increased abundance of Ozone] which results in decreased expression of VMN1R236 mRNA (PMID 27106289)
- [Air Pollutants results in increased abundance of Ozone] which results in decreased expression of VMN1R85 mRNA (PMID 27106289)
- [Air Pollutants results in increased abundance of Particulate Matter] which results in decreased expression of VMN2R58 mRNA (PMID 29883952)
- [Air Pollutants results in increased abundance of Particulate Matter] which results in decreased expression of VMN2R66 mRNA (PMID 29883952)
- [Air Pollutants results in increased abundance of Particulate Matter] which results in increased expression of VMN2R75 mRNA (PMID 29883952)
- [Air Pollutants results in increased abundance of Ozone] which results in decreased expression of VMN2R90 mRNA (PMID 27106289)
- [Air Pollutants results in increased abundance of [Ozone co-treated with Soot]] which results in increased expression of VMP1 mRNA (PMID 34911549)
- [Air Pollutants results in increased abundance of Particulate Matter] which results in increased expression of VMP1 mRNA (PMID 32579111)
- [Air Pollutants results in increased abundance of [Ozone co-treated with Soot]] which results in decreased expression of VNN1 mRNA (PMID 34911549)
- [Air Pollutants results in increased abundance of Ozone] which results in decreased expression of VNN1 mRNA (PMID 34911549)
- [Air Pollutants results in increased abundance of Ozone] which results in increased expression of VPS13A mRNA (PMID 34911549)
- [Air Pollutants results in increased abundance of Ozone] which results in decreased expression of VPS13D mRNA (PMID 34911549)
- [Air Pollutants results in increased abundance of Particulate Matter] which results in increased expression of VPS35 mRNA (PMID 32579111)
- [Air Pollutants results in increased abundance of Particulate Matter] which results in increased expression of VPS37B mRNA (PMID 32579111)
- [Air Pollutants results in increased abundance of Particulate Matter] which results in increased expression of VPS37C mRNA (PMID 32579111)
- [Air Pollutants results in increased abundance of Particulate Matter] which results in increased expression of VPS9D1 mRNA (PMID 32579111)
- [Air Pollutants results in increased abundance of [Ozone co-treated with Soot]] which results in increased expression of VRK1 mRNA (PMID 34911549)
- [Air Pollutants results in increased abundance of [Ozone co-treated with Soot]] which results in increased expression of VSIG1 mRNA (PMID 34911549)
- [Air Pollutants results in increased abundance of Particulate Matter] which results in increased expression of VSIG10 mRNA (PMID 29883952)
- [Air Pollutants results in increased abundance of Particulate Matter] which results in decreased expression of VSIR mRNA (PMID 29883952, 36008994)
- [Air Pollutants results in increased abundance of Soot] which results in increased expression of VSIR mRNA (PMID 34911549)
- [Air Pollutants results in increased abundance of [Ozone co-treated with Soot]] which results in decreased expression of VSNL1 mRNA (PMID 34911549)
- [Air Pollutants results in increased abundance of Particulate Matter] which results in decreased expression of VSTM2B mRNA (PMID 29883952)
- [Air Pollutants results in increased abundance of Particulate Matter] which results in increased expression of VSTM5 mRNA (PMID 29883952)
- [Air Pollutants results in increased abundance of [Ozone co-treated with Soot]] which results in increased expression of VTCN1 mRNA (PMID 34911549)
- [Air Pollutants results in increased abundance of [Ozone co-treated with Soot]] which results in decreased expression of VTN mRNA (PMID 34911549)
- [Air Pollutants results in increased abundance of Ozone] which results in decreased expression of VTN mRNA (PMID 34911549)
- [Air Pollutants results in increased abundance of Particulate Matter] which results in increased expression of VWA5B2 mRNA (PMID 32579111)
- [Air Pollutants results in increased abundance of Ozone] which results in decreased expression of VWF mRNA (PMID 34911549)
- [Air Pollutants results in increased abundance of Soot] which results in increased expression of WAC mRNA (PMID 34911549)
- [Air Pollutants results in increased abundance of Particulate Matter] which results in increased expression of WASF1 mRNA (PMID 32579111)
- [Air Pollutants results in increased abundance of Particulate Matter] which results in increased expression of WASF2 mRNA (PMID 29883952)
- [Air Pollutants results in increased abundance of [Ozone co-treated with Soot]] which results in decreased expression of WASF3 mRNA (PMID 34911549)
- [Air Pollutants results in increased abundance of Ozone] which results in decreased expression of WASF3 mRNA (PMID 27106289, 34911549)
- [Air Pollutants results in increased abundance of Particulate Matter] which results in increased expression of WASF3 mRNA (PMID 29883952)
- [Air Pollutants results in increased abundance of Particulate Matter] which results in increased expression of WBP2 mRNA (PMID 32579111)
- [Air Pollutants results in increased abundance of [Ozone co-treated with Soot]] which results in decreased expression of WDFY1 mRNA (PMID 34911549)
- [Air Pollutants results in increased abundance of [Ozone co-treated with Soot]] which results in increased expression of WDHD1 mRNA (PMID 34911549)
- [Air Pollutants results in increased abundance of Ozone] which results in increased expression of WDHD1 mRNA (PMID 34911549)
- [Air Pollutants results in increased abundance of Particulate Matter] which results in decreased expression of WDHD1 mRNA (PMID 36008994)
- [Air Pollutants results in increased abundance of Ozone] which results in decreased expression of WDR3 mRNA (PMID 34911549)
- [Air Pollutants results in increased abundance of Ozone] which results in increased expression of WDR36 mRNA (PMID 34911549)
- [Air Pollutants results in increased abundance of Ozone] which results in decreased expression of WDR38 mRNA (PMID 27106289)
- [Air Pollutants results in increased abundance of [Ozone co-treated with Soot]] which results in increased expression of WDR46 mRNA (PMID 34911549)
- [Air Pollutants results in increased abundance of Ozone] which results in increased expression of WDR46 mRNA (PMID 34911549)
- [Air Pollutants results in increased abundance of [Ozone co-treated with Soot]] which results in increased expression of WDR55 mRNA (PMID 34911549)
- [Air Pollutants results in increased abundance of Ozone] which results in decreased expression of WDR69 mRNA (PMID 27106289)
- [Air Pollutants results in increased abundance of [Ozone co-treated with Soot]] which results in increased expression of WDR76 mRNA (PMID 34911549)
- [Air Pollutants results in increased abundance of Ozone] which results in increased expression of WDR76 mRNA (PMID 34911549)
- [Air Pollutants results in increased abundance of Ozone] which results in increased expression of WDR77 mRNA (PMID 34911549)
- [Air Pollutants results in increased abundance of Particulate Matter] which results in increased expression of WDR81 mRNA (PMID 32579111)
- [Air Pollutants results in increased abundance of [Ozone co-treated with Soot]] which results in increased expression of WDR89 mRNA (PMID 34911549)
- [Air Pollutants results in increased abundance of Particulate Matter] which results in increased expression of WDR90 mRNA (PMID 32579111)
- [Air Pollutants results in increased abundance of Ozone] which results in decreased expression of WDR96 mRNA (PMID 27106289)
- [Air Pollutants results in increased abundance of Particulate Matter] which results in increased expression of WDTC1 mRNA (PMID 32579111)
- [Air Pollutants results in increased abundance of [Ozone co-treated with Soot]] which results in increased expression of WEE1 mRNA (PMID 34911549)
- [Air Pollutants results in increased abundance of Ozone] which results in increased expression of WEE1 mRNA (PMID 34911549)
- [Air Pollutants results in increased abundance of Particulate Matter] which results in decreased expression of WEE1 mRNA (PMID 36008994)
- [Air Pollutants results in increased abundance of Particulate Matter] which results in increased expression of WEE1 mRNA (PMID 32780721)
- [Air Pollutants results in increased abundance of [Ozone co-treated with Soot]] which results in decreased expression of WFDC1 mRNA (PMID 34911549)
- [Air Pollutants results in increased abundance of Ozone] which results in decreased expression of WFDC1 mRNA (PMID 34911549)
- [Air Pollutants results in increased abundance of [Ozone co-treated with Soot]] which results in increased expression of WFDC13 mRNA (PMID 34911549)
- [[Air Pollutants results in increased abundance of Particulate Matter] which co-treated with Ovalbumin] results in increased expression of WFDC17 mRNA (PMID 32846909)
- [Air Pollutants results in increased abundance of Soot] which results in increased expression of WFDC17 mRNA (PMID 34911549)
- [Air Pollutants results in increased abundance of [Ozone co-treated with Soot]] which results in increased expression of WFDC2 mRNA (PMID 34911549)
- [Air Pollutants results in increased abundance of [Ozone co-treated with Soot]] which results in increased expression of WFDC21 mRNA (PMID 34911549)
- [Air Pollutants results in increased abundance of Ozone] which results in increased expression of WFDC21 mRNA (PMID 34911549)
- [Air Pollutants results in increased abundance of Soot] which results in increased expression of WFDC21 mRNA (PMID 34911549)
- [Air Pollutants results in increased abundance of [Ozone co-treated with Soot]] which results in increased expression of WFDC3 mRNA (PMID 34911549)
- [Air Pollutants results in increased abundance of [Ozone co-treated with Soot]] which results in decreased expression of WFDC6A mRNA (PMID 34911549)
- [Air Pollutants results in increased abundance of Ozone] which results in decreased expression of WFDC8 mRNA (PMID 34911549)
- [Air Pollutants results in increased abundance of Particulate Matter] which results in decreased expression of WFIKKN2 mRNA (PMID 29883952)
- [Air Pollutants results in increased abundance of Particulate Matter] which results in increased expression of WHAMM mRNA (PMID 32579111)
- [Air Pollutants results in increased abundance of Ozone] which results in increased expression of WHSC1 mRNA (PMID 27106289)
- [Air Pollutants results in increased abundance of [Ozone co-treated with Soot]] which results in decreased expression of WIF1 mRNA (PMID 34911549)
- [Air Pollutants results in increased abundance of Ozone] which results in decreased expression of WIF1 mRNA (PMID 27106289, 34911549)
- [Air Pollutants results in increased abundance of Particulate Matter] which results in increased expression of WIPF2 mRNA (PMID 32579111)
- [Air Pollutants results in increased abundance of Soot] which results in increased expression of WIPF3 mRNA (PMID 34911549)
- [Air Pollutants results in increased abundance of Ozone] which results in increased expression of WISP1 mRNA (PMID 27106289)
- [Air Pollutants results in increased abundance of Ozone] which results in decreased expression of WISP3 mRNA (PMID 27106289)
- [Air Pollutants results in increased abundance of Particulate Matter] which results in increased expression of WIZ mRNA (PMID 32579111)
- [Air Pollutants results in increased abundance of Particulate Matter] which results in increased expression of WLS mRNA (PMID 32579111)
- [Air Pollutants results in increased abundance of Particulate Matter] which results in increased expression of WNK2 mRNA (PMID 29883952, 32579111)
- [Air Pollutants results in increased abundance of Particulate Matter] which results in decreased expression of WNK4 mRNA (PMID 29883952)
- [Air Pollutants results in increased abundance of Ozone] which results in increased expression of WNT10A mRNA (PMID 27106289)
- [Air Pollutants results in increased abundance of Ozone] which results in decreased expression of WNT10B mRNA (PMID 27106289)
- [Air Pollutants results in increased abundance of Particulate Matter] which results in decreased expression of WNT10B mRNA (PMID 39002939)
- [Air Pollutants results in increased abundance of [Ozone co-treated with Soot]] which results in decreased expression of WNT2 mRNA (PMID 34911549)
- [Air Pollutants results in increased abundance of [Ozone co-treated with Soot]] which results in increased expression of WNT7A mRNA (PMID 34911549)
- [Air Pollutants results in increased abundance of Ozone] which results in increased expression of WNT7A mRNA (PMID 34911549)
- [Air Pollutants results in increased abundance of [Ozone co-treated with Soot]] which results in increased expression of WNT7B mRNA (PMID 34911549)
- [Air Pollutants results in increased abundance of Ozone] which results in increased expression of WNT7B mRNA (PMID 34911549)
- [Air Pollutants results in increased abundance of [Ozone co-treated with Soot]] which results in increased expression of WRAP53 mRNA (PMID 34911549)
- [Air Pollutants results in increased abundance of Particulate Matter] which results in increased expression of WRN mRNA (PMID 32579111)
- [Air Pollutants results in increased abundance of Particulate Matter] which results in decreased expression of WSB1 mRNA (PMID 32780721)
- [Air Pollutants results in increased abundance of [Ozone co-treated with Soot]] which results in decreased expression of WSCD1 mRNA (PMID 34911549)
- [Air Pollutants results in increased abundance of [Ozone co-treated with Soot]] which results in decreased expression of WSCD2 mRNA (PMID 34911549)
- [Air Pollutants results in increased abundance of Particulate Matter] which results in increased expression of WSCD2 mRNA (PMID 32579111)
- [Air Pollutants results in increased abundance of Particulate Matter] which results in increased expression of WWC2 mRNA (PMID 32579111)
- [Air Pollutants results in increased abundance of Particulate Matter] which results in increased expression of WWTR1 mRNA (PMID 32579111)
- [Air Pollutants results in increased abundance of Particulate Matter] which results in increased expression of XAF1 mRNA (PMID 36008994)
- [Air Pollutants results in increased abundance of Ozone] which results in decreased expression of XIST mRNA (PMID 27106289)
- [Air Pollutants results in increased abundance of [Ozone co-treated with Soot]] which results in increased expression of XK mRNA (PMID 34911549)
- [Air Pollutants results in increased abundance of Ozone] which results in increased expression of XK mRNA (PMID 34911549)
- [Air Pollutants results in increased abundance of [Ozone co-treated with Soot]] which results in increased expression of XKR5 mRNA (PMID 34911549)
- [Air Pollutants results in increased abundance of Ozone] which results in increased expression of XKR5 mRNA (PMID 34911549)
- [Air Pollutants results in increased abundance of Particulate Matter] which results in increased expression of XKR7 mRNA (PMID 32579111)
- [Air Pollutants results in increased abundance of Ozone] which results in decreased expression of XLR3B mRNA (PMID 34911549)
- [Air Pollutants results in increased abundance of Ozone] which results in decreased expression of XLR4A mRNA (PMID 34911549)
- [Air Pollutants results in increased abundance of [Ozone co-treated with Soot]] which results in decreased expression of XPNPEP2 mRNA (PMID 34911549)
- [Air Pollutants results in increased abundance of Ozone] which results in decreased expression of XPNPEP2 mRNA (PMID 34911549)
- [Air Pollutants results in increased abundance of Ozone] which results in increased expression of XPO5 mRNA (PMID 27106289, 34911549)
- [Air Pollutants results in increased abundance of Particulate Matter] which results in decreased expression of XPOT mRNA (PMID 29883952)
- [Air Pollutants results in increased abundance of Particulate Matter] which results in increased expression of XRCC4 mRNA (PMID 29883952)
- [Air Pollutants results in increased abundance of [Ozone co-treated with Soot]] which results in increased expression of XRCC5 mRNA (PMID 34911549)
- [Air Pollutants results in increased abundance of [Ozone co-treated with Soot]] which results in increased expression of XRCC6 mRNA (PMID 34911549)
- [Air Pollutants results in increased abundance of Ozone] which results in increased expression of XRCC6 mRNA (PMID 34911549)
- [Air Pollutants results in increased abundance of Particulate Matter] which results in increased expression of XYLT2 mRNA (PMID 32579111)
- [Air Pollutants results in increased abundance of [Ozone co-treated with Soot]] which results in decreased expression of YAE1D1 mRNA (PMID 34911549)
- [Air Pollutants results in increased abundance of Particulate Matter] which results in increased expression of YAF2 mRNA (PMID 32579111)
- [Air Pollutants results in increased abundance of [Ozone co-treated with Soot]] which results in increased expression of YBX2 mRNA (PMID 34911549)
- [Air Pollutants results in increased abundance of Ozone] which results in increased expression of YBX2 mRNA (PMID 34911549)
- [Air Pollutants results in increased abundance of Particulate Matter] which results in increased expression of YEATS2 mRNA (PMID 32579111)
- [Air Pollutants results in increased abundance of Particulate Matter] which results in increased expression of YES1 mRNA (PMID 32579111)
- [Air Pollutants results in increased abundance of Particulate Matter] which results in increased expression of YIPF4 mRNA (PMID 32579111)
- [Air Pollutants results in increased abundance of [Ozone co-treated with Soot]] which results in increased expression of YPEL1 mRNA (PMID 34911549)
- [Air Pollutants results in increased abundance of Ozone] which results in decreased expression of YPEL1 mRNA (PMID 27106289)
- [Air Pollutants results in increased abundance of Ozone] which results in increased expression of YPEL1 mRNA (PMID 34911549)
- [Air Pollutants results in increased abundance of [Ozone co-treated with Soot]] which results in decreased expression of YPEL3 mRNA (PMID 34911549)
- [Air Pollutants results in increased abundance of Ozone] which results in decreased expression of YPEL3 mRNA (PMID 34911549)
- [Air Pollutants results in increased abundance of Particulate Matter] which results in increased expression of YPEL5 mRNA (PMID 32579111)
- [Air Pollutants results in increased abundance of Particulate Matter] which results in decreased expression of YTHDF2 mRNA (PMID 29883952)
- [Air Pollutants results in increased abundance of Particulate Matter] which results in increased expression of YWHAQ mRNA (PMID 32579111)
- [Air Pollutants results in increased abundance of Particulate Matter] which results in increased expression of ZBED3 mRNA (PMID 32579111)
- [Air Pollutants results in increased abundance of Particulate Matter] which results in increased expression of ZBED6 mRNA (PMID 32579111)
- [Air Pollutants results in increased abundance of Particulate Matter] which results in increased expression of ZBP1 mRNA (PMID 36008994)
- [Air Pollutants results in increased abundance of [Ozone co-treated with Soot]] which results in decreased expression of ZBTB10 mRNA (PMID 34911549)
- [Air Pollutants results in increased abundance of [Ozone co-treated with Soot]] which results in decreased expression of ZBTB16 mRNA (PMID 34911549)
- [Air Pollutants results in increased abundance of Ozone] which affects the expression of ZBTB16 mRNA (PMID 34911549)
- [Air Pollutants results in increased abundance of Soot] which results in increased expression of ZBTB16 mRNA (PMID 34911549)
- [Air Pollutants results in increased abundance of Ozone] which results in decreased expression of ZBTB20 mRNA (PMID 34911549)
- [Air Pollutants results in increased abundance of [Ozone co-treated with Soot]] which results in increased expression of ZBTB25 mRNA (PMID 34911549)
- [Air Pollutants results in increased abundance of [Ozone co-treated with Soot]] which results in decreased expression of ZBTB39 mRNA (PMID 34911549)
- [Air Pollutants results in increased abundance of Particulate Matter] which results in increased expression of ZBTB40 mRNA (PMID 32579111)
- [Air Pollutants results in increased abundance of Particulate Matter] which results in increased expression of ZBTB43 mRNA (PMID 32579111)
- [Air Pollutants results in increased abundance of Particulate Matter] which results in increased expression of ZBTB45 mRNA (PMID 32579111)
- [Air Pollutants results in increased abundance of [Ozone co-treated with Soot]] which results in decreased expression of ZBTB46 mRNA (PMID 34911549)
- [Air Pollutants results in increased abundance of Particulate Matter] which results in increased expression of ZBTB47 mRNA (PMID 32579111)
- [Air Pollutants results in increased abundance of Particulate Matter] which results in increased expression of ZBTB49 mRNA (PMID 32579111)
- [Air Pollutants results in increased abundance of Ozone] which results in increased expression of ZBTB7A mRNA (PMID 27106289)
- [Air Pollutants results in increased abundance of Particulate Matter] which results in increased expression of ZBTB7A mRNA (PMID 32579111)
- [Air Pollutants results in increased abundance of [Ozone co-treated with Soot]] which results in decreased expression of ZC3H10 mRNA (PMID 34911549)
- [Air Pollutants results in increased abundance of Ozone] which results in increased expression of ZC3H10 mRNA (PMID 27106289)
- [Air Pollutants results in increased abundance of Particulate Matter] which results in increased expression of ZC3H12A mRNA (PMID 36008994)
- [Air Pollutants results in increased abundance of Particulate Matter] which results in increased expression of ZC3H12C mRNA (PMID 36008994)
- [Air Pollutants results in increased abundance of [Ozone co-treated with Soot]] which results in decreased expression of ZC3H12D mRNA (PMID 34911549)
- [Air Pollutants results in increased abundance of Particulate Matter] which results in increased expression of ZC3H4 mRNA (PMID 32579111)
- [Air Pollutants results in increased abundance of Ozone] which results in decreased expression of ZCCHC12 mRNA (PMID 27106289)
- [Air Pollutants results in increased abundance of [Ozone co-treated with Soot]] which results in decreased expression of ZCCHC24 mRNA (PMID 34911549)
- [Air Pollutants results in increased abundance of Ozone] which results in decreased expression of ZCCHC7 mRNA (PMID 27106289)
- [Air Pollutants results in increased abundance of Ozone] which results in decreased expression of ZCWPW2 mRNA (PMID 27106289)
- [Air Pollutants results in increased abundance of Particulate Matter] which results in decreased expression of ZDHHC14 mRNA (PMID 36008994)
- [Air Pollutants results in increased abundance of [Ozone co-treated with Soot]] which results in increased expression of ZDHHC15 mRNA (PMID 34911549)
- [Air Pollutants results in increased abundance of Ozone] which results in increased expression of ZDHHC15 mRNA (PMID 34911549)
- [Air Pollutants results in increased abundance of Particulate Matter] which results in increased expression of ZDHHC18 mRNA (PMID 32579111)
- [Air Pollutants results in increased abundance of [Ozone co-treated with Soot]] which results in increased expression of ZDHHC2 mRNA (PMID 34911549)
- [Air Pollutants results in increased abundance of Ozone] which results in increased expression of ZDHHC2 mRNA (PMID 34911549)
- [Air Pollutants results in increased abundance of Particulate Matter] which results in decreased expression of ZDHHC22 mRNA (PMID 29883952)
- [Air Pollutants results in increased abundance of Particulate Matter] which results in increased expression of ZDHHC22 mRNA (PMID 32579111)
- [Air Pollutants results in increased abundance of Particulate Matter] which results in increased expression of ZDHHC8 mRNA (PMID 32579111)
- [Air Pollutants results in increased abundance of [Ozone co-treated with Soot]] which results in decreased expression of ZEB1 mRNA (PMID 34911549)
- [Air Pollutants results in increased abundance of Ozone] which results in decreased expression of ZEB2 mRNA (PMID 27106289)
- [Air Pollutants results in increased abundance of Particulate Matter] which results in increased expression of ZER1 mRNA (PMID 32579111)
- [Air Pollutants results in increased abundance of Ozone] which results in decreased expression of ZFAND3 mRNA (PMID 34911549)
- [Air Pollutants results in increased abundance of [Ozone co-treated with Soot]] which results in increased expression of ZFAND4 mRNA (PMID 34911549)
- [Air Pollutants results in increased abundance of Particulate Matter] which results in increased expression of ZFAT mRNA (PMID 32579111)
- [Air Pollutants results in increased abundance of Particulate Matter] which results in increased expression of ZFHX2 mRNA (PMID 32579111)
- [Air Pollutants results in increased abundance of Ozone] which results in decreased expression of ZFHX3 mRNA (PMID 34911549)
- [Air Pollutants results in increased abundance of Ozone] which results in decreased expression of ZFP1 mRNA (PMID 34911549)
- [Air Pollutants results in increased abundance of Particulate Matter] which results in increased expression of ZFP1 mRNA (PMID 29883952)
- [Air Pollutants results in increased abundance of [Ozone co-treated with Soot]] which results in decreased expression of ZFP12 mRNA (PMID 34911549)
- [Air Pollutants results in increased abundance of Particulate Matter] which results in increased expression of ZFP120 mRNA (PMID 32579111)
- [Air Pollutants results in increased abundance of [Ozone co-treated with Soot]] which results in decreased expression of ZFP157 mRNA (PMID 34911549)
- [Air Pollutants results in increased abundance of Ozone] which results in increased expression of ZFP157 mRNA (PMID 27106289)
- [Air Pollutants results in increased abundance of Ozone] which results in increased expression of ZFP180 mRNA (PMID 27106289)
- [Air Pollutants results in increased abundance of Ozone] which results in increased expression of ZFP219 mRNA (PMID 34911549)
- [Air Pollutants results in increased abundance of Particulate Matter] which results in increased expression of ZFP275 mRNA (PMID 29883952)
- [Air Pollutants results in increased abundance of [Ozone co-treated with Soot]] which results in decreased expression of ZFP276 mRNA (PMID 34911549)
- [Air Pollutants results in increased abundance of Soot] which affects the expression of ZFP276 mRNA (PMID 34911549)
- [Air Pollutants results in increased abundance of Ozone] which results in decreased expression of ZFP300 mRNA (PMID 27106289)
- [Air Pollutants results in increased abundance of Ozone] which results in decreased expression of ZFP318 mRNA (PMID 34911549)
- [Air Pollutants results in increased abundance of Particulate Matter] which results in increased expression of ZFP318 mRNA (PMID 32579111)
- [Air Pollutants results in increased abundance of [Ozone co-treated with Soot]] which results in decreased expression of ZFP319 mRNA (PMID 34911549)
- [Air Pollutants results in increased abundance of Particulate Matter] which results in increased expression of ZFP319 mRNA (PMID 32579111)
